cfp (ZFIN:ZDB-GENE-030131-9247)
Organism: Danio rerio
Type: Gene Ontology causal activity model

Annotated activities:
- cfp acts causally upstream of or within immune response [PMID 23416932]